7,8-dihydropterin-6-ylmethyl-1-(4-aminophenyl)-1-deoxy-5-[1-A-D-ribofuranosyl 5'-triphosphate]-D-ribitol (cpd15849) in ModelSEED biochemistry

formula C23H31N6O18P3, charge -4, mass 772.0

BiGG dhadrtpr

Formed in:
- ATP + 7,8-dihydropterin-6-ylmethyl-1-(4-aminophenyl)-1-deoxy-5-[1-A-D-ribofuranosyl 5'-diphosphate]-D-ribitol <=> ADP + 7,8-dihydropterin-6-ylmethyl-1-(4-aminophenyl)-1-deoxy-5-[1-A-D-ribofuranosyl 5'-triphosphate]-D-ribitol (rxn10548)
Consumed in:
- (S)-2-Hydroxyglutarate + 7,8-dihydropterin-6-ylmethyl-1-(4-aminophenyl)-1-deoxy-5-[1-A-D-ribofuranosyl 5'-triphosphate]-D-ribitol <=> PPi + didemethylated 7,8-dihydromethanopterin (rxn10549)